Automatic matches of the figure's words to Homo sapiens gene names (unchecked): CFTR, AR, EEA1, NOX1, RAC1, CLCA1

Caption: Cl− channels and proposed functions in vascular smooth muscle cells. Cl− channels and their corresponding molecular candidate genes and cellular functions are indicated. CFTR, cystic fibrosis transmembrane conductance regulator, encodes Cl− channels activated by stimulation of cAMP-protein kinase A (PKA) pathway (ICl, PKA), protein kinase C (PKC) (ICl, PKC), or extracellular ATP through purinergic receptors (ICl, ATP). CFTR is composed by two membrane spanning domains (MSD1 and MSD2), two nucleotide binding domains (NBD1 and NBD2) and a regulatory subunit (R). Gi, heterodimeric inhibitory G protein; A1R, adenosine type 1 receptor; AC, adenylyl cyclase; H2R, histamine type II receptor; Gs, heterodimeric stimulatory G protein; α-AR, α-adrenergic receptor; β-AR, β-adrenergic receptor; P2R, purinergic type 2 receptor; P, phosphorylation sites for PKA and PKC; PP, serine-threonine protein phosphatases. ICl, Ca is a Cl− current activated by increased intracellular Ca2+ concentration ([Ca2+]i); Molecular candidates for ICl, Ca include TMEM16A (transmembrane protein 16A), the Bestrophin gene family and CLCA1, a member of a Ca2+-sensitive Cl− channel family (CLCA). CLC-3, a member of voltage-gated CLC Cl− channel family, encodes Cl− channels that are volume-regulated (ICl, vol) and can be activated by cell swelling (ICl, swell) induced by exposure to hypotonic extracellular solutions or possibly membrane stretch. ICl, b is a basally-activated CLC-3 Cl− current. Membrane topology model (α-helices a-r) for CLC-3 is modified from Dutzler et alCLC-3 proteins are expressed on both sarcolemmal membrane and intracellular organelles including mitochondria (mito) and endosomes. The proposed model of endosome ion flux and function of Nox1 and CLC-3 in the signaling endosome is adapted from Miller Jr et al. Binding of IL-1β or TNF-α to the cell membrane initiates endocytosis and formation of an early endosome (EEA1 and Rab5), which also contains NADPH oxidase subunits Nox1 and p22phox, in addition to CLC-3. Nox1 is electrogenic, moving electrons from intracellular NADPH through a redox chain within the enzyme into the endosome to reduce oxygen to superoxide. CLC-3 functions as a chloride–proton exchanger, required for charge neutralization of the electron flow generated by Nox1. The ROS generated by Nox1 result in NF-κB activation. Both CLC-3 and Nox1 are necessary for generation of endosomal ROS and subsequent NF-κB activation by IL-1β or TNF-α in VSMCs. Statins block CLC-3 channels, which causes hyperpolarization of the cell membrane, closure of Ca2+ channels and vasorelaxation, and inhibition of cell proliferation. Nox: NADPH oxidase.
Paper: Chloride channels in stroke. Ya-ping Zhang, et al. Acta Pharmacol Sin. 2013 Jan;34(1):17-23. PMC3964016, Figure 1
Pathway figure: Cl− channels and proposed functions in vascular smooth muscle cells
